A drug

[Properties]
Component: Sodium phytate (Phytate sodium) hydrate, Technetium (99mTc) phytic acid

[Efficacy]
Diagnostic (hepatosplenic disorders), Radioactive agent

Name of this drug: Phytate sodium hydrate and technetium (99mTc) phytic acid
KEGG drug D08766
Also called: Phytate sodium hydrate and technetium (99mTc) phytic acid; Techne phytate (TN)

[Classification]
Anatomical Therapeutic Chemical (ATC) classification > V VARIOUS > V09 DIAGNOSTIC RADIOPHARMACEUTICALS > V09D HEPATIC AND RETICULO ENDOTHELIAL SYSTEM > V09DB Technetium (99mTc), particles and colloids > V09DB07 Technetium (99mTc) phytate
Therapeutic category of drugs in Japan > 4  Agents affecting cellular function > 43  Radioactive drugs > 430  Radioactive drugs > 4300  Radioactive drugs

[Comment]
Therapeutic category: 4300
ATC code: V09DB07
Product: D08766<JP>

[Cross-references]
PubChem: 96025449
